Subunit: ATAD1
Organism: Homo sapiens

Complexes listed under this subunit:
ATAD1 x6 [PDB; PDB:7upt, PDB:7upr]